One subsystem of papla-GEM, a genome-scale metabolic model of Papiliotrema laurentii: 5 reactions and 3 genes.

1. inositol-1,4,5-triphosphate 6-kinase, nucleus, EC 2.7.1.151
   1D-myo-inositol 1,4,5-trisphosphate + ATP + H+ => 1D-myo-inositol 1,4,5,6-tetrakisphosphate + ADP  (nucleus)
   Genes: PAPLA_05651
   Rhea 17717; KEGG R05800; MetaNetX MNXR109847

2. inositol-1,4,5,6- tetrakisphosphate 3-kinase, nucleus, EC 2.7.1.151
   1D-myo-inositol 1,4,5,6-tetrakisphosphate + ATP + H+ => ADP + myo-inositol 1,3,4,5,6-pentakisphosphate  (nucleus)
   Genes: PAPLA_05651
   Rhea 11856; KEGG R05801; MetaNetX MNXR109848

3. inositol-1,4,5-trisphosphate 3-kinase, nucleus, EC 2.7.1.151
   1D-myo-inositol 1,4,5-trisphosphate + ATP + H+ => 1D-myo-inositol 1,3,4,5-tetrakisphosphate + ADP  (nucleus)
   Genes: PAPLA_05651
   Rhea 11020; KEGG R03433; MetaNetX MNXR108166

4. inositol-1,3,4,5-triphosphate 6-kinase, nucleus, EC 2.7.1.151
   1D-myo-inositol 1,3,4,5-tetrakisphosphate + ATP + H+ => ADP + myo-inositol 1,3,4,5,6-pentakisphosphate  (nucleus)
   Genes: PAPLA_05651
   KEGG R10953; MetaNetX MNXR114260

5. myo-inositol 1-phosphatase, EC 3.1.3.25
   1D-myo-inositol 1-phosphate + H2O => myo-inositol + phosphate  (cytoplasm)
   Genes: PAPLA_04381 or PAPLA_05584
   Rhea 27670; KEGG R01185; MetaNetX MNXR101570

Subsystem: Phosphatidylinositol signaling system